Pathway figure: Oxidative Stress and Intervertebral Disc Degeneration: Pathophysiology, Signaling Pathway, and Therapy
Paper: Oxidative Stress and Intervertebral Disc Degeneration: Pathophysiology, Signaling Pathway, and Therapy. Yanrun Li, et al. Oxid Med Cell Longev. 2022;2022:1984742. PMC9576411, F2
Possible Homo sapiens genes, matched automatically to the figure's text: KEAP1, MT-CO2, NLRP3

Caption: The mechanisms of oxidative stress-related intervertebral disc degeneration. Excessive ROS are produced in a state of oxidative stress; these ROS can further induce intervertebral disc degeneration through various mechanisms. ROS can cause the ossification of cartilage endplate and hinder the transportation of nutrition and metabolite in NP. ROS can also cause ECM degradation by converting anabolism to catabolism. ROS-induced inflammation, apoptosis, and autophagy can disturb the cell function and reduce the cell number in NP via multiple pathways. Moreover, DNA damage caused by ROS can activate p53 and p16, then lead to cell senescence. ROS: reactive oxygen species; ECM: extracellular matrix; NP: nucleus pulposus; MMP: matrix metalloproteinase; ADAMTS: a disintegrin and metalloproteinase with thrombospondin motifs; Coll II: type II collagen.
